Complex: raps-insc complex
Organism: Drosophila melanogaster
Complex Portal accession: CPX-3174
Also called: Rapsynoid-Inscuteable complex; partner of inscuteable-inscuteable complex; pins-insc complex
Assembly: Heterodimer

Required for the asymmetric division of neuroblasts. Coordinates asymmetric localization of cell fate determinants with orientation of the mitotic spindle resulting in different daughter cells upon division. Localizes at the apical cortex of the neuroblast: Raps maintains, but does not initiate, Insc apically, while Insc segregates Raps asymmetrically. Requires the G protein alpha i subunit (Galphai, P20353) for partial activity resulting in the selective recruitment of Discs large 1 (Dlg1, P31007) but not Mushroom body defect (Mud, Q8IR55). This ensures that the spindle is attached to the cortex (via Dlg) before activation of spindle pulling forces by Dynein/Dynactin (via Mud). The selective recruitment of Dlg1 occurs by a steric mechanism: Insc and Mud compete for binding to the tetratricopeptide repeats (TPRs, IPR019734) of Raps. Complex activity appears to be conserved. Mammalian Insc (Q1MX18) functions similar to Insc, GPSM1 (also called AGS3, Q86YR5) and GPSM2 (also called LGN, P81274) to Raps, and NuMA (Q14980) to Mud.

Properties: The N-terminal TPRs of Raps mediate interactions with Insc. RapsTPR (Raps25–406) domain consists of 17 antiparallel helices forming 8.5 TPR repeats. It folds into a cradle-shaped arch harboring the extended Insc303–340 into its inner concave surface. In such arrangement, the Raps and Insc polypeptide chains run in opposite direction, with the helical N terminus of Insc303–340 contacting the C-terminal portion of RapsTPR. Spiraling of the RapsTPR domain around Insc303–340 generates an extensive interaction surface corresponding to approximately 50% of the Insc303–340 surface area.

Gene Ontology: raps-insc complex (GO:1990499); neuroblast fate determination (GO:0007400); establishment of mitotic spindle localization (GO:0040001); asymmetric cell division (GO:0008356); asymmetric neuroblast division (GO:0055059); apical protein localization (GO:0045176); asymmetric protein localization involved in cell fate determination (GO:0045167)

Components:
- pins (UniProt Q9VB22), 1 copy
- insc (UniProt Q9W2R4), 1 copy

Evidence: physical interaction evidence used in manual assertion (ECO:0000353); wwpdb:4A1S
References: PMID 22253744